Cancer immunotherapies targeting the PD-1 signaling pathway
Cancer immunotherapies targeting the PD-1 signaling pathway. Yoshiko Iwai, et al. J Biomed Sci. 2017;24:26. PMC5381059, F1

Costimulatory molecules that positively or negatively regulate immune responses

Candidate Homo sapiens genes, from OCR of the figure and alias matching: APC, CD28, ICOS, CD40
